Organisms with evidence: not recorded in this copy
Source: MetaCyc
The source copy stores no step order; order and directions below are inferred from shared metabolites.

Steps:
1. GDP-α-D-mannose + bis(myo-inositol)-1,3'-phosphate => 2-O-(β-D-mannosyl)-bis(myo-inositol) 1,3'-phosphate + GDP + H+
   enzyme: GDP-mannose:di-myo-inositol-1,3'-phosphate beta-1,2-mannosyltransferase, gene not recorded
2. GDP-α-D-mannose + 2-O-(β-D-mannosyl)-bis(myo-inositol) 1,3'-phosphate => 2-O-(β-D-mannosyl-(1→2)-β-D-mannosyl)-bis(myo-inositol) 1,3'-phosphate + GDP + H+
   enzyme: GDP-mannose:di-myo-inositol-1,3'-phosphate beta-1,2-mannosyltransferase, gene not recorded

Pathway name: 2-O-(β-D-mannosyl-(1→2)-β-D-mannosyl)-bis(myo-inositol) 1,3'-phosphate biosynthesis

Identifier: PWY-8428
Synonyms: 2-O-(β-D-mannosyl-(1→2)-β-D-mannosyl)-bis(myo-inositol) 1,3'-phosphate biosynthesis
Pathway class: Organic Solute Biosynthesis
Expected taxonomic range: Archaeoglobi; Aquificae; Thermotogae
